Curated chemical-gene interactions, Comparative Toxicogenomics Database
Organism: Mus musculus

The compound results in decreased expression of protein:
- Alox5 (PMID 17056761)

The compound results in decreased secretion of protein:
- Tnf (PMID 17056761)

Interactions in context:
- the compound inhibits the reaction [[Dietary Fats co-treated with Cholesterol, Dietary] promotes the reaction [Silver Compounds results in decreased expression of ALOX15 mRNA]] (PMID 34601004)
- the compound inhibits the reaction [[[Dietary Fats co-treated with Cholesterol, Dietary] results in increased susceptibility to Silver Compounds] which results in decreased expression of ALOX5 mRNA] (PMID 34601004)
- the compound inhibits the reaction [[Dietary Fats co-treated with Cholesterol, Dietary] promotes the reaction [Silver Compounds results in increased expression of CCL2 mRNA]] (PMID 34601004)
- the compound inhibits the reaction [[Dietary Fats co-treated with Cholesterol, Dietary] promotes the reaction [Silver Compounds results in increased expression of CCL2 protein]] (PMID 34601004)
- the compound inhibits the reaction [Lipopolysaccharides results in increased secretion of CCL2 protein] (PMID 21724996)
- the compound inhibits the reaction [Silver Compounds results in increased expression of CCL2 mRNA] (PMID 34601004)
- the compound inhibits the reaction [Silver Compounds results in increased expression of CCL2 protein] (PMID 34601004)
- the compound inhibits the reaction [[Silver Compounds results in increased susceptibility to [Dietary Fats co-treated with Cholesterol, Dietary]] which results in increased expression of CCL2 mRNA] (PMID 34601004)
- the compound inhibits the reaction [[Silver Compounds results in increased susceptibility to [Dietary Fats co-treated with Cholesterol, Dietary]] which results in increased expression of CCL2 protein] (PMID 34601004)
- the compound inhibits the reaction [Dextran Sulfate results in increased expression of CXCL1 protein] (PMID 21724996)
- the compound inhibits the reaction [Dextran Sulfate results in increased expression of CXCL2 protein] (PMID 21724996)
- the compound inhibits the reaction [[Dietary Fats co-treated with Cholesterol, Dietary] promotes the reaction [Silver Compounds results in increased expression of CXCL2 mRNA]] (PMID 34601004)
- the compound inhibits the reaction [[Dietary Fats co-treated with Cholesterol, Dietary] promotes the reaction [Silver Compounds results in increased expression of CXCL2 protein]] (PMID 34601004)
- the compound inhibits the reaction [Silver Compounds results in increased expression of CXCL2 mRNA] (PMID 34601004)
- the compound inhibits the reaction [Silver Compounds results in increased expression of CXCL2 protein] (PMID 34601004)
- the compound inhibits the reaction [[Silver Compounds results in increased susceptibility to [Dietary Fats co-treated with Cholesterol, Dietary]] which results in increased expression of CXCL2 mRNA] (PMID 34601004)
- the compound inhibits the reaction [[Silver Compounds results in increased susceptibility to [Dietary Fats co-treated with Cholesterol, Dietary]] which results in increased expression of CXCL2 protein] (PMID 34601004)
- [Silver Compounds results in increased susceptibility to the compound] which results in increased expression of CXCL2 mRNA (PMID 34601004)
- the compound inhibits the reaction [Dextran Sulfate results in increased expression of ICAM1 mRNA] (PMID 21724996)
- the compound inhibits the reaction [Lipopolysaccharides results in increased secretion of IFNG protein] (PMID 21724996)
- the compound inhibits the reaction [Dextran Sulfate results in increased expression of IL1B protein] (PMID 21724996)
- the compound inhibits the reaction [[Dietary Fats co-treated with Cholesterol, Dietary] promotes the reaction [Silver Compounds results in increased expression of IL6 mRNA]] (PMID 34601004)
- the compound inhibits the reaction [[Dietary Fats co-treated with Cholesterol, Dietary] promotes the reaction [Silver Compounds results in increased expression of IL6 protein]] (PMID 34601004)
- the compound inhibits the reaction [Lipopolysaccharides results in increased secretion of IL6 protein] (PMID 21724996)
- the compound inhibits the reaction [Silver Compounds results in increased expression of IL6 mRNA] (PMID 34601004)
- the compound inhibits the reaction [Silver Compounds results in increased expression of IL6 protein] (PMID 34601004)
- the compound inhibits the reaction [[Silver Compounds results in increased susceptibility to [Dietary Fats co-treated with Cholesterol, Dietary]] which results in increased expression of IL6 mRNA] (PMID 34601004)
- the compound inhibits the reaction [[Silver Compounds results in increased susceptibility to [Dietary Fats co-treated with Cholesterol, Dietary]] which results in increased expression of IL6 protein] (PMID 34601004)
- the compound inhibits the reaction [Dextran Sulfate results in increased expression of ITGAL mRNA] (PMID 21724996)
- the compound inhibits the reaction [Dextran Sulfate results in increased activity of MPO protein] (PMID 21724996)
- the compound inhibits the reaction [Trinitrobenzenesulfonic Acid results in increased activity of MPO protein] (PMID 21724996)
- the compound inhibits the reaction [Dextran Sulfate results in increased expression of NFKBIA mRNA] (PMID 21724996)
- the compound binds to and affects the activity of PPARG protein (PMID 17056761)
- the compound inhibits the reaction [Lipopolysaccharides results in increased expression of PTGS2 mRNA] (PMID 21724996)
- the compound inhibits the reaction [Dextran Sulfate results in increased activity of RELA protein] (PMID 21724996)
- the compound inhibits the reaction [Dextran Sulfate results in increased expression of TNF protein] (PMID 21724996)
- the compound inhibits the reaction [Lipopolysaccharides results in increased secretion of TNF protein] (PMID 21724996)
- the compound inhibits the reaction [Dextran Sulfate results in increased expression of VCAM1 mRNA] (PMID 21724996)

Effects on cell and tissue processes:
- the compound inhibits the reaction [[Dietary Fats co-treated with Cholesterol, Dietary] promotes the reaction [Silver Compounds results in increased positive regulation of neutrophil extravasation]], in Lung (PMID 34601004)
- the compound inhibits the reaction [[Silver Compounds results in increased susceptibility to [Dietary Fats co-treated with Cholesterol, Dietary]] which results in increased positive regulation of neutrophil extravasation], in Lung (PMID 34601004)
- 14-hydroxydocosahexaenoic acid inhibits the reaction [[[[Dietary Fats co-treated with Cholesterol, Dietary] results in increased susceptibility to Silver Compounds] which results in increased unsaturated fatty acid metabolic process] which results in decreased abundance of the compound], in Lung (PMID 34601004)
- [[14-hydroxydocosahexaenoic acid results in increased susceptibility to [Dietary Fats co-treated with Cholesterol, Dietary]] which results in increased unsaturated fatty acid metabolic process] which results in decreased abundance of the compound, in Lung (PMID 34601004)
- the compound inhibits the reaction [[[Dietary Fats co-treated with Cholesterol, Dietary] results in increased susceptibility to Silver Compounds] which results in increased unsaturated fatty acid metabolic process], in Lung (PMID 34601004)
- the compound inhibits the reaction [[[[Dietary Fats co-treated with Cholesterol, Dietary] results in increased susceptibility to Silver Compounds] which results in increased unsaturated fatty acid metabolic process] which results in decreased abundance of the compound], in Lung (PMID 34601004)
- the compound inhibits the reaction [[[[Dietary Fats co-treated with Cholesterol, Dietary] results in increased susceptibility to Silver Compounds] which results in increased unsaturated fatty acid metabolic process] which results in decreased abundance of 7,14-dihydroxydocosa-4,8,10,12,16,19-hexaenoic acid], in Lung (PMID 34601004)
- the compound inhibits the reaction [[[[Dietary Fats co-treated with Cholesterol, Dietary] results in increased susceptibility to Silver Compounds] which results in increased unsaturated fatty acid metabolic process] which results in decreased abundance of Docosahexaenoic Acids], in Lung (PMID 34601004)
- the compound inhibits the reaction [[[[Dietary Fats co-treated with Cholesterol, Dietary] results in increased susceptibility to Silver Compounds] which results in increased unsaturated fatty acid metabolic process] which results in decreased abundance of resolvin D1], in Lung (PMID 34601004)
- the compound inhibits the reaction [[[[Dietary Fats co-treated with Cholesterol, Dietary] results in increased susceptibility to Silver Compounds] which results in increased unsaturated fatty acid metabolic process] which results in increased abundance of Arachidonic Acid], in Lung (PMID 34601004)
- the compound inhibits the reaction [[Silver Compounds results in increased susceptibility to [Dietary Fats co-treated with Cholesterol, Dietary]] which results in increased unsaturated fatty acid metabolic process], in Lung (PMID 34601004)
- the compound inhibits the reaction [[[Silver Compounds results in increased susceptibility to [Dietary Fats co-treated with Cholesterol, Dietary]] which results in increased unsaturated fatty acid metabolic process] which results in decreased abundance of Docosahexaenoic Acids], in Lung (PMID 34601004)
- the compound inhibits the reaction [[[Silver Compounds results in increased susceptibility to [Dietary Fats co-treated with Cholesterol, Dietary]] which results in increased unsaturated fatty acid metabolic process] which results in increased abundance of Arachidonic Acid], in Lung (PMID 34601004)
- [the compound results in increased susceptibility to [Dietary Fats co-treated with Cholesterol, Dietary]] which results in increased unsaturated fatty acid metabolic process, in Lung (PMID 34601004)
- [[the compound results in increased susceptibility to [Dietary Fats co-treated with Cholesterol, Dietary]] which results in increased unsaturated fatty acid metabolic process] which results in decreased abundance of 7,14-dihydroxydocosa-4,8,10,12,16,19-hexaenoic acid, in Lung (PMID 34601004)
- [the compound results in increased susceptibility to Silver Compounds] which results in increased unsaturated fatty acid metabolic process, in Lung (PMID 34601004)
- [[the compound results in increased susceptibility to Silver Compounds] which results in increased unsaturated fatty acid metabolic process] which results in decreased abundance of Docosahexaenoic Acids, in Lung (PMID 34601004)
- [Dietary Fats co-treated with Cholesterol, Dietary] inhibits the reaction [[the compound results in increased susceptibility to Silver Compounds] which results in increased unsaturated fatty acid metabolic process], in Lung (PMID 34601004)
- [Dietary Fats co-treated with Cholesterol, Dietary] inhibits the reaction [[[the compound results in increased susceptibility to Silver Compounds] which results in increased unsaturated fatty acid metabolic process] which results in decreased abundance of Docosahexaenoic Acids], in Lung (PMID 34601004)
- [[[Dietary Fats co-treated with Cholesterol, Dietary] results in increased susceptibility to Silver Compounds] which results in increased unsaturated fatty acid metabolic process] which results in decreased abundance of the compound, in Lung (PMID 34601004)
- [[Silver Compounds results in increased susceptibility to [Dietary Fats co-treated with Cholesterol, Dietary]] which results in increased unsaturated fatty acid metabolic process] which results in decreased abundance of the compound, in Lung (PMID 34601004)

Compound: 17-hydroxy-4,7,10,13,15,19-docosahexaenoic acid (MeSH C062894)
